enviPath rule 1,2,4-Triazinone derivative > Hydrazonoethanoate derivative: [#1,#6,#16:10]-[c:5]1[n:4][n:3][c:2][c:1](=[O:9])n1>>[#8-]-[#6:1](=[O:9])\[#6:2]=[#7:3]/[#7:4]-[#6:5](-[#1,#6,#16:10])=O

[#1,#6,#16:10]-[c:5]1[n:4][n:3][c:2][c:1](=[O:9])n1
[#8-]-[#6:1](=[O:9])\[#6:2]=[#7:3]/[#7:4]-[#6:5](-[#1,#6,#16:10])=O